Organism: Homo sapiens

Regulation collected from pathway and interaction resources:
1. ADRM1+PSMA1+PSMA2+PSMA3+PSMA4+PSMA5+PSMA6+PSMA7+PSMB1+PSMB2+PSMB3+PSMB4+PSMB5+PSMB6+PSMB7+PSMC1+PSMC2+PSMC3+PSMC4+PSMC5+PSMC6+PSMD1+PSMD11+PSMD12+PSMD13+PSMD14+PSMD2+PSMD3+PSMD4+PSMD6+PSMD7+PSMD8+SEM1 complex inhibits [this complex] [SIGNOR; PMID 15571818]

Target: BPLF1+UBB
Identifier: complex of P03186_P0CG47